17alpha-ethynylestr-5(10)-ene-3alpha,17beta-diol
Oncorhynchus mykiss, Comparative Toxicogenomics Database, MeSH C002029

17alpha-ethynylestr-5(10)-ene-3alpha,17beta-diol results in increased expression of mRNA:
- ABCB11, ADD3, COPZ1, LDB3, TOB1, TSC22D3, UBXD2 (PMID 17275934)

17alpha-ethynylestr-5(10)-ene-3alpha,17beta-diol results in decreased expression of mRNA:
- CYP1A1, CYP1B1, NUPR1.L (PMID 17275934)

Interactions in context:
- [17alpha-ethynylestr-5(10)-ene-3alpha,17beta-diol co-treated with Paraquat co-treated with Tetrachlorodibenzodioxin] results in increased expression of CYP1A1 mRNA (PMID 17275934)
- [17alpha-ethynylestr-5(10)-ene-3alpha,17beta-diol co-treated with Paraquat co-treated with Tetrachlorodibenzodioxin] results in increased expression of CYP1B1 mRNA (PMID 17275934)
- 17alpha-ethynylestr-5(10)-ene-3alpha,17beta-diol binds to and results in increased activity of ESR1 protein (PMID 12206426)
- [17alpha-ethynylestr-5(10)-ene-3alpha,17beta-diol co-treated with Paraquat co-treated with Tetrachlorodibenzodioxin] results in decreased expression of FABP2 mRNA (PMID 17275934)
- [17alpha-ethynylestr-5(10)-ene-3alpha,17beta-diol co-treated with Paraquat co-treated with Tetrachlorodibenzodioxin] results in decreased expression of NUPR1.L mRNA (PMID 17275934)
- [17alpha-ethynylestr-5(10)-ene-3alpha,17beta-diol co-treated with Paraquat co-treated with Tetrachlorodibenzodioxin] results in increased expression of RPL14 mRNA (PMID 17275934)
- [17alpha-ethynylestr-5(10)-ene-3alpha,17beta-diol co-treated with Paraquat co-treated with Tetrachlorodibenzodioxin] results in decreased expression of STOML3 mRNA (PMID 17275934)
- [17alpha-ethynylestr-5(10)-ene-3alpha,17beta-diol co-treated with Paraquat co-treated with Tetrachlorodibenzodioxin] results in increased expression of TSC22D3 mRNA (PMID 17275934)
- [17alpha-ethynylestr-5(10)-ene-3alpha,17beta-diol co-treated with Paraquat co-treated with Tetrachlorodibenzodioxin] results in increased expression of VTG1 mRNA (PMID 17275934)
